A KEGG ortholog group

Diseases
  Syndromic disorder with short stature (H02481)

Functional classification
  KEGG Orthology (KO) > Brite Hierarchies > Protein families: genetic information processing > Membrane trafficking
  Membrane trafficking > Endoplasmic reticulum (ER) - Golgi transport > Retrieval pathways > Coat protein complex I (COP-I)

This ortholog is coatomer subunit delta.
KEGG ortholog K20471
Symbol: COPD, ARCN1, RET2

Genes in model organisms
  Homo sapiens (human): ARCN1
  Mus musculus (house mouse): Arcn1
  Drosophila melanogaster (fruit fly): deltaCOP
  Caenorhabditis elegans (nematode): copd-1
  Saccharomyces cerevisiae (budding yeast): RET2
  Arabidopsis thaliana (thale cress): AT5G05010
  Rattus norvegicus (rat): Arcn1
  Danio rerio (zebrafish): arcn1a, arcn1b
  Schizosaccharomyces pombe (fission yeast): ret2
  Oryza sativa japonica (Japanese rice): Archain, 4338375, 4338376, 9267932

References
  Radice P et al. The human archain gene, ARCN1, has highly conserved homologs in rice and Drosophila. Genomics 26:101-6 (1995) PMID:7782067
